AMP biosynthesis via salvage pathway in Shewanella baltica (strain OS223)

Class: Purine metabolism

Sub-pathway: AMP from ADP
Step 1 of 1: Adenylate kinase, gene adk (Sbal223_1800), UniProt B8E732, EC 2.7.4.3
  AMP + ATP = 2 ADP [RHEA:12973]
  Location: Cytoplasm
  Evidence for the pathway: by sequence model

Sub-pathway: AMP from adenine
Step 1 of 1: Adenine phosphoribosyltransferase, gene apt (Sbal223_1768), UniProt B8E700, EC 2.4.2.7
  AMP + diphosphate = 5-phospho-alpha-D-ribose 1-diphosphate + adenine [RHEA:16609]
  Location: Cytoplasm
  Evidence for the pathway: by sequence model
